Curated chemical-gene interactions, Comparative Toxicogenomics Database
Organism: Homo sapiens

The compound results in decreased expression of protein:
- BCL2, CALR, ENO1, GAPDH, HNRNPL, PARK7, PKM, PPIA, TOMM40 (PMID 18376857)

The compound results in increased expression of protein:
- ATP5F1A, BAX, FADD, FAS, FASLG, GSTP1, HSPD1, VIM (PMID 18376857)

The compound results in increased cleavage of protein:
- BID, CASP3, CASP8, CASP9, PARP1 (PMID 18376857)

The compound results in increased activity of protein:
- CASP8 (PMID 18376857)

Interactions in context:
- CASP8 protein affects the susceptibility to the compound (PMID 18376857)

Compound: indioside D (MeSH C428264)
